Relations of Homo sapiens POF1B in Comparative Toxicogenomics Database, through Pathway Commons
This database curates links between chemicals and genes. Its gene-to-gene pairs are inferred by rule, often only because both genes are linked to the same chemical, so the cited papers may not show a direct effect.

POF1B has its expression controlled by NOG [PMID 27188386]; TGFB1 [PMID 30165855].
POF1B is affected by 17beta-estradiol [PMID 21185374, 30165855, 32622090]; 2,3,7,8-tetrachlorodibenzodioxine [PMID 23152189]; CGP 52608 [PMID 28238834]; N(alpha)-methyl-L-tryptophan [PMID 31054353]; S-(1,2-dichlorovinyl)-L-cysteine [PMID 35811015]; butanal [PMID 26079696]; caffeine [PMID 35688186]; copper(II) sulfate [PMID 19549813]; dorsomorphin [PMID 27188386]; doxorubicin [PMID 29803840]; glycidyl methacrylate [PMID 36641056]; hexadecanoic acid [PMID 28073184]; lipopolysaccharide [PMID 35811015]; methotrexate [PMID 24449571]; pentanal [PMID 26079696]; silicon dioxide [PMID 25895662]; sodium arsenite [PMID 28713220, 30528433]; trichostatin A [PMID 24935251]; valproic acid [PMID 23179753, 26272509, 27188386].
POF1B is in a complex with RORA.